An enzyme

## Reaction
The enzyme specifically hydrolyses (1->4)-beta-D-galactosidic linkages in type I arabinogalactans.

This enzyme is arabinogalactan endo-beta-1,4-galactanase.
EC 3.2.1.89
Class: Hydrolases > Glycosylases > Glycosidases, i.e. enzymes that hydrolyse O- and S-glycosyl compounds
Systematic name: arabinogalactan 4-beta-D-galactanohydrolase
Also called: endo-1,4-beta-galactanase; galactanase (ambiguous); arabinogalactanase; ganB (gene name)

## Comment
This enzyme, isolated from the bacterium Bacillus subtilis, hydrolyses the beta(1->4) bonds found in type I plant arabinogalactans, which are a component of the primary cell walls of dicots. The predominant product is a tetrasaccharide. cf. EC 3.2.1.181, galactan endo-beta-1,3-galactanase.

## Orthologs
arabinogalactan endo-1,4-beta-galactosidase (K01224)

## History
EC 3.2.1.89 created 1976, modified 2012

## References
Emi S and Yamamoto T. Purification and properties of several galactanases of Bacillus subtilis var. amylosacchariticus. Agric Biol Chem 36:1945-1954 (1972)
Labavitch JM et al. Structure of plant cell walls. Purification and characterization of a beta-1,4-galactanase which degrades a structural component of the primary cell walls of dicots. J Biol Chem 251:5904-10 (1976) PMID:823153
Shipkowski S and Brenchley JE. Bioinformatic, genetic, and biochemical evidence that some glycoside hydrolase family 42 beta-galactosidases are arabinogalactan type I oligomer hydrolases. Appl Environ Microbiol 72:7730-8 (2006) PMID:17056685
